Pathway of HAE‐C1INH and the additional targets of C1INH [35, 36]
Treatment of Hereditary Angioedema With Plasma‐Derived C1 Inhibitor: A Review. Inmaculada Martinez‐Saguer, et al. Clin Transl Allergy. 2025 Dec;15(12). PMC12709660, F1

The pathway of HAE‐C1INH and the additional targets of C1INH [35, 36]. (Adapted from Petersen et al. 2024, and Cohn and Renné 2024, under the Creative Commons Attribution License (https://creativecommons.org/licenses/by/4.0/)). The kallikrein–kinin system is initiated when plasma protein factor XII (FXII) is activated to FXIIa on contact with negatively charged surfaces. FXIIa cleaves plasma prekallikrein to kallikrein, and kallikrein cleaves the cofactor high‐molecular‐weight kininogen, producing bradykinin. Positive feedback loops result in increased FXIIa. In HAE‐C1INH Types 1 and 2, deficiency or dysfunction of C1INH lead to over production of bradykinin and result in angioedema. The intrinsic coagulation cascade and fibrinolysis pathway are also activated by FXII activation, and C1INH is involved in the regulation of both systems, as well as the complement pathway, where C1INH inhibits the classical pathway (C1 complex, C2, C4) and the lectin pathway (MASP 1/2). C1, complement 1; C1INH, C1 inhibitor; C2, complement 2; C4, complement 4; cHK, cleaved HK; HK, high‐molecular‐weight kininogen; MASP, mannose‐binding lectin‐associated serine protease; uPA, urokinase plasminogen activator

Automatic matches of the figure's words to Homo sapiens gene names (unchecked): MASP1, MASP2, C2, C3, PLG
